A biochemical reaction

[Equation]
O-Acetyl-L-serine + 3,4-Dihydroxypyridine + H+ <=> 3-(3,4-Dihydroxypyridin-1-yl)-L-alanine + Acetate

[Compounds]
  Acetate (C00033, C2H4O2)
  H+ (C00080, H)
  O-Acetyl-L-serine (C00979, C5H9NO4)
  3,4-Dihydroxypyridine (C02932, C5H5NO2)
  3-(3,4-Dihydroxypyridin-1-yl)-L-alanine (C04446, C8H11N2O4)

[Substrate-product pairs]
  Acetate / O-Acetyl-L-serine (RC00020)
  3,4-Dihydroxypyridine / 3-(3,4-Dihydroxypyridin-1-yl)-L-alanine (RC00795)

This reaction is O3-acetyl-L-serine acetate-lyase (adding 3,4-dihydroxypyridin-1-yl).
KEGG reaction R04091

[Enzymes]
  4.2.99.16 Transferred to (EC 2.5.1.52)

[Cross-references]
  RHEA: 12696
